Fatty acid biosynthesis in Ureaplasma parvum serovar 3 (strain ATCC 700970)

Class: Lipid metabolism

Member: Acyl carrier protein homolog, gene UU506, UniProt Q9PPY4
  Function: Carrier of the growing fatty acid chain in fatty acid biosynthesis.
